Latent Transforming growth Factor beta expression
Key event 1795, AOP-Wiki

Level of organisation: Cellular
Upstream events: Pin-1 activation; Activator protein 1 activation
Downstream events: Activation, TGF-beta pathway

Part of:
- Toll-like receptor 4 activation and peroxisome proliferator-activated receptor gamma inactivation leading to pulmonary fibrosis (AOP 347, as key event)